Organism: Rattus norvegicus
Source: miRTarBase
Content: experimentally tested microRNA to target interactions; genes are those of the organism named

Repressed targets with strong evidence (3):
- Stat3 (signal transducer and activator of transcription 3): Luciferase reporter assay, Western blot, qRT=PCR (site cuggggcagguguugUACCUCa); PMID 25123535
- Ccnd2 (cyclin D2): Luciferase reporter assay, Microarray, Northern blot, qRT-PCR, Western blot; PMID 21183740
- Bcl2l1 (Bcl2-like 1): Luciferase reporter assay, Western blot (site GCCCCAGGGUCUUCCCUACCUCA); PMID 24444606

microRNA: rno-miR-98-5p
